Organism: Homo sapiens

Regulation collected from pathway and interaction resources:
- MEX3B (RNA-binding protein MEX3B) inhibits [this gene product] [HINT, Lit-BM-17, SIGNOR; PMID 24326307, 21900206]
- Signalling regulators without a cited paper, each activates [this gene product]: CDK4, CDK5, DYRK4, HIPK1, PRKACA, PRKCA, TGFBR2, WEE1 [Wang]; PRKAA2, STK17A [PhosphoNetworks, Wang]
- E2F4 (Transcription factor E2F4) regulates transcription of [this gene product] [HTRIdb; PMID 17531812]
- FOXP3 (Forkhead box protein P3) regulates transcription of [this gene product] [HTRIdb; PMID 20554955]
- Binding partners, no direction known: ENO2 [HPRD, SPIKE; PMID 16169070]; KPNB1 [DIP, HINT, HPRD; PMID 16572176, 10209022, 18028944, 18187419, 20476751, 12095920]; PAFAH1B2 [HPRD, SPIKE; PMID 16169070]; PEX5 [HPRD, SPIKE; PMID 16169070]; RPL17 [HPRD, SPIKE; PMID 16169070, 17145710]; TNNT3 [HPRD, SPIKE; PMID 16169070]; XPO1 [DIP, HINT, HPRD, IntAct; PMID 19339969, 19339972, 23850451, 10209022, 26489467]

Intercellular roles and location: intracellular

Target: SNUPN
Identifier: O95149
Protein name: Snurportin-1